Pathway figure: Amino acid metabolic pathways in immune cells
Paper: Immunometabolism in the pathogenesis of systemic lupus erythematosus. Chen-xing Zhang, et al. J Transl Autoimmun. 2020;3:100046. PMC7388408, Fig. 4
Text mining of the figure suggests these Homo sapiens genes: IDO1, IRF6, ABCB7, EIF2AK4, IL1A, IL1B, ICE2

Caption: Amino acid metabolic pathways in immune cells. Amino acids and their metabolism play a vital role in immune function. Glutamine has been demonstrated to be necessary for IL-1 induction upon LPS stimulation. Indoleamine-2,3-dioxygenase (IDO), is responsible for tryptophan catabolism through General control nonderepressible 2 (GCN2). The arginine pathway is mainly modulated by Arg-degrading enzymes such as NO synthase.
